Reaction: 3 oxoheptanoyl CoA (MNXM1091891) + NADPH (MNXM738702) = 3 Hydroxyheptanoyl CoA (MNXM1092446) + NADP(+) (MNXM5)
Not balanced or not checked.
Compounds:
- 3 oxoheptanoyl CoA (MNXM1091891; biggM:3ohpcoa)
- NADPH (MNXM738702; chebi:57783), C21H26N7O17P3, charge -4, SMILES NC(=O)C1=CN([C@@H]2O[C@H](COP(=O)([O-])OP(=O)([O-])OC[C@H]3O[C@@H](N4C=NC5=C4N=CN=C5N)[C@H](OP(=O)([O-])[O-])[C@@H]3O)[C@@H](O)[C@H]2O)C=CC1
- 3 Hydroxyheptanoyl CoA (MNXM1092446; biggM:R_3hhpcoa)
- NADP(+) (MNXM5; chebi:58349), C21H25N7O17P3, charge -3, SMILES NC(=O)C1=CC=C[N+]([C@@H]2O[C@H](COP(=O)([O-])OP(=O)([O-])OC[C@H]3O[C@@H](N4C=NC5=C4N=CN=C5N)[C@H](OP(=O)([O-])[O-])[C@@H]3O)[C@@H](O)[C@H]2O)=C1

The same reaction in each source database:
- BiGG: Nicotinamide adenine dinucleotide phosphate + 3 Hydroxyheptanoyl CoA = H+ + Nicotinamide adenine dinucleotide phosphate - reduced + 3 oxoheptanoyl CoA

Names: 3R 3 Hydroxyacyl CoANADP oxidoreductase

Source identifiers: BiGG RHACOAR70
MetaNetX MNXR162573
